One subsystem of ic_1306, a genome-scale metabolic model of Escherichia coli CFT073: 1 reaction and 5 genes.

1. Salmochelin S4 Fe III transport via ton system extracellular
   H+ [periplasm] + Salmochelin-S4-Fe-III [extracellular space] -> H+ [cytosol] + Salmochelin-S4-Fe-III [periplasm]
   Genes: (C_RS12755 or C_RS05865) and (C_RS08035 and C_RS17750 and C_RS17755)

Genes: C_RS12755, C_RS05865, C_RS08035, C_RS17750, C_RS17755

Subsystem: Transport Outer Membrane